Curated chemical-gene interactions, Comparative Toxicogenomics Database
Organism: Homo sapiens

The compound results in decreased expression of mRNA:
- ABCC5, ACTN1, ADAM12, ADAM8, AKR1B1, AKR7A2, AKT1, ALDH7A1, AMDHD2, AMER1, ANKRD20A13P, ANKRD36B, ANO10, ANXA8L1, AP3M1, APEX1, APLP1, ARID4A, ARRDC4, ASF1B, ATP11C, ATP1B1, ATP5F1B, ATP5F1C, ATP6V1B2, ATRX, B3GALT6, B3GAT1, BCL2L1, BCL2L11, BCL2L13, BID, BMF, BPHL, BRD3, BTK, BZW1, C2CD5, CALCOCO1, CALU, CAMK2B, CAPS, CARMIL1, CBLB, CCND3, CD24, CDC45, CDH10, CDH2, CDK19, CDK5, CDK5R1, CDKN1B, CEL, CENPK, CHMP4A, CHMP6, CHN1, CHRNA4, CLDN5, CLTB, CNTN1, CORO1A, CRAMP1, CTNND1, CTPS1, CTTN, CYCS, DAAM1, DAPK1, DAXX, DBNDD2, DCX, DDC, DFFB, DLL4, DMRTA1, DNM1, DNTTIP2, DRD2, ECI1, EIF3C, ELAVL1, ELP1, EMX1, EMX2, ENO2, EP300, EPHB2, ETNK1, ETV1, EVL, FAM174A, FASN, FGF8, FKBP14, FN1, FRS2, FSTL1, G6PD, GAA, GALNT3, GAP43, GEN1, GINS3, GLDC, GLI3, GLRX, GMIP, GNB5, GNMT, GPC1, GRIA2, GRIN2D, GRM4, GSK3B, GSTM2, GUCY2C, GUSBP15, HDAC2, HNRNPM, HTATSF1, ID1, IER2, IFI6, IFITM2, IFITM3, IGF1R, IGFBP2, IGHMBP2, IKZF1, ILK, INA, INTS3, ITPR2, KAT6B, KCNQ2, KDM3A, KDM5B, KIAA0753, KIF5C, KIT, KRT18, KYAT3, L1CAM, LAMC2, LCE1E, LMNA, LMOD1, LOXL1 (PMID 33512557)
- LPAR2, MAGI1, MAP1B, MAP2, MAP6, MAPK3, MAPRE3, MBNL1, MCM3, MED22, MLLT11, MMP2, MPO, MRE11, MSI2, MTA1, MUC1, MYL4, NANOG, NAV1, NCAM1, NCAN, MT-ND6, NDRG1, NEFL, NFKBIB, NISCH, NIT1, NOL3, NOTCH3, NPEPL1, NR2F1, NR4A2, NR5A1, NRCAM, NRXN1, NTRK1, NUDT5, OLFML2B, ONECUT1, OPHN1, ORC3, ORMDL3, OTUD7B, PAFAH1B3, PCDHA9, PDCD6IP, PDK4, PEBP1, PEG10, PFKFB4, PGF, PHLDA1, PIK3R3, PINK1, PIP4K2B, PITPNA, PLCB3, PNKP, POU4F1, POU4F2, PPARA, PPIL1, PRKACA, PRKAG1, PRKAR1A, PRKG1, PRKN, PSIP1, PTPN6, PTPRF, PUS7, RAB6C, RALGDS, RELN, RGS2, RPAP3, RTN2, SAT1, SATB1, SEMA4B, SEMA6D, SHC1, SLC11A2, SLC17A6, SLC1A2, SLC2A6, SLC6A3, SLITRK1, SMIM19, SMNDC1, SNX13, SOCS2, SPDEF, STAT4, STK25, SULF1, SULT1A1, SUV39H1, SYT1, TAPBP, TARBP1, TBX2, TCEAL4, TCF4, TCTA, TCTN1, TERT, TFAP2A, TFDP1, TGFB3, TGFBR2, TLK2, TM9SF3, TMEM185A, TMEM97, TNC, TNIP1, TPD52L2, TPM1, TPPP3, TRIM13, TSPAN3, TST, TUBB2A, TUBB2B, TUBB3, TUT7, TXNIP, TXNL4B, UBE2L6, UCHL1, UHRF1, VEGFD, WDR3, WDTC1, WNT5A, YWHAB, ZEB2, ZMIZ1, ZNF586, ZNG1E (PMID 33512557)
- ARG1, CYP7A1, G6PC1 (PMID 32194361)
- CDC6 (PMID 34642769)

The compound results in increased expression of mRNA:
- AARS1, ABCC4, ACAT2, ADO, ALDOA, ANLN, ANXA5, ARHGAP8, ARHGAP9, ARIH2, ARSG, ASNS, ASS1, ATF4, ATF5, AURKB, B2M, BANF1, BAX, BCAT1, BIRC5, BTG3, BTN3A2, CARS1, CASC3, CBX4, CCNA2, CCNB2, CCNG1, CCNH, CCP110, CD58, CDC20, CDCA3, CDK1, CDKN3, CEBPB, CENPW, CEP55, CHAC1, CIB1, CKS1B, CKS2, CLIC4, COA6, COASY, COMT, COX8A, CREM, CRTAP, CTH, CTNNAL1, DDIT3, DDX10, DEK, DEPDC1B, DLGAP5, DNAJC15, DPM2, DUSP14, EEA1, EEF1B2, EIF1, EIF2S2, EIF4B, EIF4EBP1, EPS15, ETS1, EXOSC8, RUMY1, FBL, FGF2, FTH1, FTL, GADD45A, GCLM, GDF15, GGT1, GOT1, GPI, GPHRA, GPHRB, GRB10, GSR, H1-2, H2AC11, H2AC15, H2AC19, H2AC6, H2BC5, H3C10, H3C2, H3C4, HBA2, HERC5, HERPUD1, HEXB, HMOX1, HSP90AA1, HSP90B1, HSPA1B, HSPA6, HSPB1, HSPD1, IDH3A, IFRD1, IFRD2, IKBIP, IPO5, IRF1, KCNJ8, KHDRBS3, KIF11, KIF14, KIF15, KIF20A, KIF2C, LAGE3, MAP1LC3B, MCM10, MDK, MDM2, ME1, MKI67, MND1, MRPL19, MTHFD2, NAMPT, NDUFV3, NEIL3, NEK2, NFE2L1, NQO1, NR3C1, NUDT9, NUSAP1, OIP5, PARP2, PBK, PCDH8, PDIA6, PGA5, PGM3, PHGDH, POLR2H, PPIE, PPP1CB, PPP1CC, PRR11, PSAT1 (PMID 33512557)
- PTTG1, RABGGTB, RBM6, RPL11, RPL17, RPL19, RPL26, RPL27, RPL3, RPL36, RPL6, RPL8, RPL9, RPS13, RPS18, RPS2, RPS25, RPS27A, RPS3, RPS5, RPS6, RRM2, RRP1B, RSL24D1, RXYLT1, SEC62, SERPINE2, SERTAD1, SESN2, SGO2, SLC25A4, SLC25A5, SLC30A1, SLC38A1, SLC3A2, SLC7A5, SMAD5, SNAI2, SNHG8, SPAG5, SPC25, SQSTM1, SRSF10, SSB, SYPL1, SYTL1, TAF9, TAGLN, TIPARP, TNFRSF10B, TNFSF13B, TOMM20, TOP2A, TP53I3, TPX2, TRAM1, TRAPPC3, TRIB3, TSC22D3, TXNDC5, TXNRD1, TYMS, UBE2C, UTP14A, VDAC2, VEGFA, WARS1, XBP1, ZFAND2A (PMID 33512557)
- ANXA10, CYP1A1, S100P (PMID 32194361)
- KLHL24 (PMID 34642769)

The compound affects the expression of mRNA:
- CYP3A5, NOS3 (PMID 34642769)
- HMMR, MRPL58 (PMID 33512557)

The compound results in increased activity of protein:
- NFE2L2, TP53 (PMID 30818834)
- RARA (PMID 20143881)

The compound results in increased expression of protein:
- CYP1A1, S100P (PMID 32194361)

The compound affects the activity of protein:
- NR1I2 (PMID 23611293)
- TP53 (PMID 35435491)

The compound results in decreased expression of protein:
- CYP2C19 (PMID 32194361)

The compound binds to protein:
- THRB (PMID 28973306)

The compound results in decreased activity of protein:
- TSPO (PMID 21251949)

Interactions in context:
- the compound binds to and results in increased activity of ESR1 protein (PMID 33049310)
- the compound binds to and results in increased activity of ESR2 protein (PMID 33049310)
- the compound inhibits the reaction [PPARGC1A protein results in increased activity of ESRRA protein] (PMID 30818834)
- the compound inhibits the reaction [XCT790 results in decreased activity of ESRRA protein] (PMID 30818834)
- the compound binds to and results in increased activity of NR1I2 protein (PMID 33049310)
- the compound inhibits the reaction [Promegestone results in increased activity of PGR protein] (PMID 30818834)
- the compound binds to and results in increased activity of PPARG protein (PMID 33049310)
- the compound binds to and results in increased activity of THRA protein (PMID 33049310)
- the compound binds to and results in increased activity of THRB protein (PMID 33049310)

Effects on cell and tissue processes:
- [the compound co-treated with INS protein co-treated with 1-Methyl-3-isobutylxanthine co-treated with Glucose] results in decreased ATP biosynthetic process, in 3T3-L1 Cells (PMID 29127035)
- the compound affects ATP metabolic process, in Neurons, Cell Line, Transformed, Intracellular Space (PMID 33512557)
- the compound affects ATP metabolic process, in Hep G2 Cells, Cytoplasm (PMID 34642769)
- [the compound affects ATP metabolic process] which results in decreased abundance of Adenosine Triphosphate, in Neurons, Cell Line, Transformed, Intracellular Space (PMID 33512557)
- [the compound affects ATP metabolic process] which results in decreased abundance of Adenosine Triphosphate, in Hep G2 Cells, Cytoplasm (PMID 34642769)
- the compound results in increased cell death, in Hep G2 Cells, Spheroids, Cellular (PMID 32607615)
- [the compound co-treated with INS protein co-treated with 1-Methyl-3-isobutylxanthine co-treated with Glucose] results in increased cell population proliferation, in 3T3-L1 Cells (PMID 29127035)
- the compound results in decreased cell population proliferation, in Hep G2 Cells (PMID 34642769)
- [Galactose results in increased susceptibility to the compound] which results in decreased cellular metabolic process, in Hep G2 Cells (PMID 32607615, 34642769)
- the compound results in decreased cellular metabolic process, in Kidney, Cell Line, Transformed (PMID 32607615)
- the compound results in decreased cellular respiration, in Kidney, Cell Line, Transformed (PMID 32607615)
- the compound results in decreased cellular respiration, in Hep G2 Cells (PMID 32607615)
- the compound results in decreased cellular respiration, in Neurons, Cell Line, Transformed, Mitochondria (PMID 33512557)
- the compound results in increased cellular response to DNA damage stimulus, in Spleen, Lymphocytes, Cell Line (PMID 19591892)
- the compound results in increased cellular response to DNA damage stimulus, in HCT116 Cells (PMID 19591892)
- the compound results in increased glycolytic process, in Kidney, Cell Line, Transformed (PMID 32607615)
- the compound results in increased glycolytic process, in Hep G2 Cells (PMID 32607615)
- the compound results in increased negative regulation of mitochondrial membrane potential, in Hep G2 Cells (PMID 30818834)
- the compound results in decreased neuron projection development, in Neurons, Cell Line, Transformed (PMID 33512557)
- the compound affects regulation of mitochondrial membrane potential, in Kidney, Cell Line, Transformed, Mitochondria (PMID 32607615)
- the compound affects regulation of mitochondrial membrane potential, in Hep G2 Cells, Mitochondria (PMID 32607615, 34642769)
- the compound affects regulation of mitochondrial membrane potential, in Neurons, Cell Line, Tumor, Mitochondria (PMID 33512557)
- 666-15 compound inhibits the reaction [[the compound co-treated with INS protein co-treated with 1-Methyl-3-isobutylxanthine co-treated with Glucose] results in increased triglyceride biosynthetic process], in 3T3-L1 Cells (PMID 29127035)
- [the compound co-treated with INS protein co-treated with 1-Methyl-3-isobutylxanthine co-treated with Glucose] results in increased triglyceride biosynthetic process, in 3T3-L1 Cells (PMID 29127035)

Compound: pyrachlostrobin (MeSH C513428)
